7,2'-dihydroxy-4',5'-methylenedioxyisoflav-3-ene (cpd34573) in ModelSEED biochemistry

formula C16H12O5, charge 0, mass 284.268; SMILES Oc1ccc2c(c1)OCC(c1cc3c(cc1O)OCO3)=C2; InChIKey NSLWGXNKAGTHTP-UHFFFAOYSA-N

MetaCyc CPD-17616

Formed in:
- (3R)-3-(6-hydroxy-2H-1,3-benzodioxol-5-yl)-3,4-dihydro-2H-1-benzopyran-4,7-diol <=> H2O + 7,2'-dihydroxy-4',5'-methylenedioxyisoflav-3-ene (rxn44311)
- 7,2,2'-trihydroxy-4',5'-methylenedioxyisoflav-3-ene => H2O + 7,2'-dihydroxy-4',5'-methylenedioxyisoflav-3-ene (rxn46916)